Diglucosyl-1,2 diisohexadecanoylglycerol (cpd15736) in ModelSEED biochemistry

formula C47H88O15, charge 0, mass 892.0

Formed in:
- UDP-glucose + Monoglucosyl-1,2 diisohexadecanoylglycerol <=> UDP + H+ + Diglucosyl-1,2 diisohexadecanoylglycerol (rxn10279)
Consumed in:
- 0.01816 phosphatidylethanolamine ditetradecanoyl + 0.07327 phosphatidylethanolamine dihexadecanoyl + 0.02483 phosphatidylethanolamine dioctadecanoyl + 0.005699 Phosphatidylglycerol ditetradecanoyl + 0.02308 Phosphatidylglycerol dihexadecanoyl + 0.007846 Phosphatidylglycerol dioctadecanoyl + 0.05369 Diisoheptadecanoylphosphatidylethanolamine + 0.1262 Dianteisoheptadecanoylphosphatidylethanolamine + 0.008684 Diisotetradecanoylphosphatidylethanolamine + 0.1459 Diisopentadecanoylphosphatidylethanolamine + 0.2473 Dianteisopentadecanoylphosphatidylethanolamine + 0.0341 Diisohexadecanoylphosphatidylethanolamine + 0.008709 Triglucosyl-1,2 dipalmitoylglycerol + 0.002095 Triglucosyl-1,2 dimyristoylglycerol + 0.003029 Triglucosyl-1,2 distearoylglycerol + 0.006468 Triglucosyl-1,2 diisoheptadecanoylglycerol + 0.0152 Triglucosyl-1,2 dianteisoheptadecanoylglycerol + 0.001002 Triglucosyl-1,2 diisotetradecanoylglycerol + 0.0171 Triglucosyl-1,2 diisopentadecanoylglycerol + 0.02897 Triglucosyl-1,2 dianteisopentadecanoylglycerol + 0.004053 Triglucosyl-1,2 diisohexadecanoylglycerol + 0.01694 Diisoheptadecanoylphosphatidylglycerol + 0.03982 Dianteisoheptadecanoylphosphatidylglycerol + 0.002726 Diisotetradecanoylphosphatidylglycerol + 0.04589 Diisopentadecanoylphosphatidylglycerol + 0.07776 Dianteisopentadecanoylphosphatidylglycerol + 0.01074 Diisohexadecanoylphosphatidylglycerol + 0.01447 Diglucosyl-1,2 dipalmitoylglycerol + 0.003517 Diglucosyl-1,2 dimyristoylglycerol + 0.004989 Diglucosyl-1,2 distearoylglycerol + 0.0107 Diglucosyl-1,2 diisoheptadecanoylglycerol + 0.02515 Diglucosyl-1,2 dianteisoheptadecanoylglycerol + 0.001682 Diglucosyl-1,2 diisotetradecanoylglycerol + 0.02855 Diglucosyl-1,2 diisopentadecanoylglycerol + 0.04838 Diglucosyl-1,2 dianteisopentadecanoylglycerol + 0.006735 Diglucosyl-1,2 diisohexadecanoylglycerol + 0.01119 Monoglucosyl-1,2 dipalmitoylglycerol + 0.00276 Monoglucosyl-1,2 dimyristoylglycerol + 0.003807 Monoglucosyl-1,2 distearoylglycerol + 0.008216 Monoglucosyl-1,2 diisoheptadecanoylglycerol + 0.01931 Monoglucosyl-1,2 dianteisoheptadecanoylglycerol + 0.00132 Monoglucosyl-1,2 diisotetradecanoylglycerol + 0.02224 Monoglucosyl-1,2 diisopentadecanoylglycerol + 0.03768 Monoglucosyl-1,2 dianteisopentadecanoylglycerol + 0.005208 Monoglucosyl-1,2 diisohexadecanoylglycerol + 0.002845 Palmitoyllysylphophatidylglycerol + 0.0006934 Myristoyllysylphophatidylglycerol + 0.0009777 Stearoyllysylphophatidylglycerol + 0.0021 Isoheptadecanoyllysylphophatidylglycerol + 0.004935 Anteisoheptadecanoyllysylphophatidylglycerol + 0.0003316 Isotetradecanoyllysylphophatidylglycerol + 0.005621 Isopentadecanoyllysylphophatidylglycerol + 0.009523 Anteisopentadecanoyllysylphophatidylglycerol + 0.001324 Isohexadecanoyllysylphophatidylglycerol + 0.0005977 Palmitoylcardiolipin (B. subtilis) + 0.0001484 Myristoylcardiolipin (B. subtilis) + 0.0002022 Stearoylcardiolipin (B. subtilis) + 0.0004375 Isoheptadecanoylcardiolipin (B. subtilis) + 0.001028 Anteisoheptadecanoylcardiolipin (B. subtilis) + 0.001192 Isopentadecanoylcardiolipin (B. subtilis) + 0.002019 Anteisopentadecanoylcardiolipin (B. subtilis) + 0.0002781 Isohexadecanoylcardiolipin (B. subtilis) <=> Lipid composition of B. subtilis (rxn10201)
- UDP-glucose + Diglucosyl-1,2 diisohexadecanoylglycerol <=> UDP + H+ + Triglucosyl-1,2 diisohexadecanoylglycerol (rxn10252)
- 24 CDPglycerol + Diglucosyl-1,2 diisohexadecanoylglycerol <=> 24 CMP + 24 H+ + Isohexadecanoyllipoteichoic acid (n=24), linked, unsubstituted (rxn10297, EC 2.7.8.12)
- 0.0115188 Phosphatidylglycerol ditetradecanoyl + 0.0466491 Phosphatidylglycerol dihexadecanoyl + 0.0158583 Phosphatidylglycerol dioctadecanoyl + 0.0176025 Triglucosyl-1,2 dipalmitoylglycerol + 0.00423439 Triglucosyl-1,2 dimyristoylglycerol + 0.00612218 Triglucosyl-1,2 distearoylglycerol + 0.0130731 Triglucosyl-1,2 diisoheptadecanoylglycerol + 0.0307221 Triglucosyl-1,2 dianteisoheptadecanoylglycerol + 0.00202523 Triglucosyl-1,2 diisotetradecanoylglycerol + 0.0345623 Triglucosyl-1,2 diisopentadecanoylglycerol + 0.0585539 Triglucosyl-1,2 dianteisopentadecanoylglycerol + 0.00819188 Triglucosyl-1,2 diisohexadecanoylglycerol + 0.0342389 Diisoheptadecanoylphosphatidylglycerol + 0.0804838 Dianteisoheptadecanoylphosphatidylglycerol + 0.00550976 Diisotetradecanoylphosphatidylglycerol + 0.0927524 Diisopentadecanoylphosphatidylglycerol + 0.157168 Dianteisopentadecanoylphosphatidylglycerol + 0.0217076 Diisohexadecanoylphosphatidylglycerol + 0.0292466 Diglucosyl-1,2 dipalmitoylglycerol + 0.00710852 Diglucosyl-1,2 dimyristoylglycerol + 0.0100837 Diglucosyl-1,2 distearoylglycerol + 0.0216267 Diglucosyl-1,2 diisoheptadecanoylglycerol + 0.0508329 Diglucosyl-1,2 dianteisoheptadecanoylglycerol + 0.00339964 Diglucosyl-1,2 diisotetradecanoylglycerol + 0.057705 Diglucosyl-1,2 diisopentadecanoylglycerol + 0.0977851 Diglucosyl-1,2 dianteisopentadecanoylglycerol + 0.0136127 Diglucosyl-1,2 diisohexadecanoylglycerol + 0.0226171 Monoglucosyl-1,2 dipalmitoylglycerol + 0.00557848 Monoglucosyl-1,2 dimyristoylglycerol + 0.00769467 Monoglucosyl-1,2 distearoylglycerol + 0.0166061 Monoglucosyl-1,2 diisoheptadecanoylglycerol + 0.0390292 Monoglucosyl-1,2 dianteisoheptadecanoylglycerol + 0.00266797 Monoglucosyl-1,2 diisotetradecanoylglycerol + 0.0449513 Monoglucosyl-1,2 diisopentadecanoylglycerol + 0.0761584 Monoglucosyl-1,2 dianteisopentadecanoylglycerol + 0.0105264 Monoglucosyl-1,2 diisohexadecanoylglycerol + 0.00575028 Palmitoyllysylphophatidylglycerol + 0.00140149 Myristoyllysylphophatidylglycerol + 0.00197612 Stearoyllysylphophatidylglycerol + 0.0042445 Isoheptadecanoyllysylphophatidylglycerol + 0.00997457 Anteisoheptadecanoyllysylphophatidylglycerol + 0.000670226 Isotetradecanoyllysylphophatidylglycerol + 0.0113611 Isopentadecanoyllysylphophatidylglycerol + 0.0192478 Anteisopentadecanoyllysylphophatidylglycerol + 0.00267606 Isohexadecanoyllysylphophatidylglycerol + 0.00120806 Palmitoylcardiolipin (B. subtilis) + 0.000299945 Myristoylcardiolipin (B. subtilis) + 0.000408685 Stearoylcardiolipin (B. subtilis) + 0.00088427 Isoheptadecanoylcardiolipin (B. subtilis) + 0.00207778 Anteisoheptadecanoylcardiolipin (B. subtilis) + 0.00240926 Isopentadecanoylcardiolipin (B. subtilis) + 0.00408078 Anteisopentadecanoylcardiolipin (B. subtilis) + 0.000562093 Isohexadecanoylcardiolipin (B. subtilis) <=> Lipid composition of B. subtilis (rxn13568)